Module: Guanitoxin biosynthesis, arginine => guanitoxin
KEGG module M01067
Class: Pathway modules > Biosynthesis of other secondary metabolites > Biosynthesis of other bacterial compounds

## Reaction steps
1. L-Arginine => (2S,4S)-4-Hydroxy-L-arginine. L-Arginine + Oxygen <=> (2S,4S)-4-Hydroxy-L-arginine (R13739, EC 1.14.-.-); catalysed by L-arginine 4-hydroxylase (gntB, K29190).
2. (2S,4S)-4-Hydroxy-L-arginine => L-Enduracididine. (2S,4S)-4-Hydroxy-L-arginine <=> L-Enduracididine + H2O (R13740, EC 4.2.1.-); catalysed by 4-hydroxy-L-arginine cyclase (gntC, K29191).
3. L-Enduracididine => (3S)-3-Hydroxy-L-enduracididine. L-Enduracididine + 2-Oxoglutarate + Oxygen <=> (3S)-3-Hydroxy-L-enduracididine + Succinate + CO2 (R10413, EC 1.14.11.40).
4. (3S)-3-Hydroxy-L-enduracididine => Preguanitoxin. (3S)-3-Hydroxy-L-enduracididine <=> Preguanitoxin (R13741); catalysed by 3-hydroxy-L-enduracididine aldolase (gntG, K29192), guanitoxin biosynthesis transaminase (gntE, K29193), guanitoxin biosynthesis N-methyltransferase (gntF, K29194).
5. Preguanitoxin => Preguanitoxin N-oxide. Preguanitoxin + Oxygen + NADPH + H+ <=> Preguanitoxin N-oxide + NADP+ + H2O (R13742, EC 1.14.13.-); catalysed by preguanitoxin N-hydroxylase (gntA, K29195).
6. Preguanitoxin N-oxide => Anatoxin a(s). Preguanitoxin N-oxide <=> Anatoxin a(s) (R13743); catalysed by preguanitoxin-N-oxide kinase (gntI, K29196), guanitoxin biosynthesis O-methyltransferase (gntJ, K29197).

## Required orthologs, block by block
1. L-arginine 4-hydroxylase (gntB, K29190)
2. 4-hydroxy-L-arginine cyclase (gntC, K29191)
3. enduracididine beta-hydroxylase (mppO, K20157)
4. 3-hydroxy-L-enduracididine aldolase (gntG, K29192)
5. guanitoxin biosynthesis transaminase (gntE, K29193)
6. guanitoxin biosynthesis N-methyltransferase (gntF, K29194)
7. preguanitoxin N-hydroxylase (gntA, K29195)
8. preguanitoxin-N-oxide kinase (gntI, K29196)
9. guanitoxin biosynthesis O-methyltransferase (gntJ, K29197)

## Logical definition
K29190 K29191 K20157 K29192 K29193 K29194 K29195 K29196 K29197

## Organisms with the complete set
1 genomes: Bacteria 1
Including Sphaerospermopsis torques-reginae

## Pathways
Biosynthesis of various other secondary metabolites (map00997)
Metabolic pathways (map01100)
Biosynthesis of secondary metabolites (map01110)

## References
Lima ST et al. Biosynthesis of Guanitoxin Enables Global Environmental Detection in Freshwater Cyanobacteria. J Am Chem Soc 144:9372-9379 (2022) PMID:35583956
